oxalate---CoA ligase
KEGG ortholog K22133
Symbol: AAE3
EC: 6.2.1.8

[Reactions catalysed]
ATP + Oxalate + CoA <=> AMP + Diphosphate + Oxalyl-CoA (R01558)

[Pathways]
Glyoxylate and dicarboxylate metabolism (map00630)
Metabolic pathways (map01100)
Peroxisome - yeast (map04149)

[Functional classification]
Enzymes > 6. Ligases > 6.2  Forming carbon-sulfur bonds > 6.2.1  Acid-thiol ligases > 6.2.1.8  oxalate---CoA ligase

[Genes in model organisms]
Saccharomyces cerevisiae (budding yeast): PCS60
Arabidopsis thaliana (thale cress): AAE3
Schizosaccharomyces pombe (fission yeast): pcs60
Oryza sativa japonica (Japanese rice): 4337447

[Cross-references]
GO: 0050203

[References]
Foster J et al. A previously unknown oxalyl-CoA synthetase is important for oxalate catabolism in Arabidopsis. Plant Cell 24:1217-29 (2012) doi:10.1105/tpc.112.096032
